Type: microRNA
Organism: Homo sapiens

Targets:
1. [this microRNA] represses the expression of MLL-AF4 (fusion protein) by post transcriptional regulation (indirect). PMID 23132946

Regulator: miR-142-3p
Identifier: URS000075AE07_9606